Curated chemical-gene interactions, Comparative Toxicogenomics Database
Organism: Mus musculus

The compound results in increased activity of protein:
- Gpt, Oga (PMID 29477810)

The compound results in decreased expression of protein:
- Bche (PMID 29477810)

Interactions in context:
- bisphenol A inhibits the reaction [the compound results in decreased expression of BCHE protein] (PMID 29477810)
- the compound inhibits the reaction [bisphenol A results in decreased expression of BCHE protein] (PMID 29477810)
- [the compound co-treated with bisphenol A] results in decreased expression of CYP1A2 mRNA (PMID 29477810)
- [bisphenol A co-treated with the compound] results in increased activity of GPT protein (PMID 29477810)
- bisphenol A inhibits the reaction [the compound results in increased activity of OGA protein] (PMID 29477810)

Effects on cell and tissue processes:
- the compound inhibits the reaction [bisphenol A results in increased alkaline phosphatase activity], in Serum (PMID 29477810)
- [the compound co-treated with bisphenol A] results in decreased cellular response to DNA damage stimulus, in Liver (PMID 29477810)
- [bisphenol A co-treated with the compound] results in increased D-glutamyltransferase activity, in Serum (PMID 29477810)
- the compound results in increased D-glutamyltransferase activity, in Serum (PMID 29477810)
- bisphenol A inhibits the reaction [the compound results in increased lactate dehydrogenase activity], in Urine (PMID 29477810)
- the compound results in increased lactate dehydrogenase activity, in Urine (PMID 29477810)
- the compound results in increased L-aspartate:2-oxoglutarate aminotransferase activity, in Serum (PMID 29477810)
- the compound affects regulation of urine volume, in Urine (PMID 29477810)
- the compound inhibits the reaction [bisphenol A results in increased urea cycle], in Serum (PMID 29477810)

Compound: Cesium-137 (MeSH C000614989)
